Casini2022 - Methanothermobacter marburgensis Marburg (BioModels MODEL2211290003): Purine Biosynthesis (Xanthosine)
Organism: Methanothermobacter marburgensis str. Marburg
1 reaction and 1 gene.

- water + XMP, Xanthosine 5'-phosphate <=> Phosphate + Xanthosine in the cytosol. SurE: 5'-nucleotidase (XMP) (EC 3.1.3.5), encoded by ISG34_00110. KEGG R02719.